MNXR143249: Murein polymerizing transglycosylase

Reaction: 2 undecaprenyl diphosphate (MNXM1364680) [side 1] + Two linked disacharide pentapeptide murein units (uncrosslinked, middle of chain) (MNXM741014) [side 2] = 4 H(+) (MNXM1) [side 1] + 2 Undecaprenyl-diphospho-N-acetylmuramoyl-(N-acetylglucosamine)-L-ala-D-glu-meso-2,6-diaminopimeloyl-D-ala-D-ala (MNXM739668) [side 1]
Mass and charge balanced. Transport between compartments.

The same reaction in each source database:
- BiGG MPTG (Murein polymerizing transglycosylase): 2 H+ [cytosol] + 2 Undecaprenyl diphosphate [cytosol] + Two linked disacharide pentapeptide murein units (uncrosslinked, middle of chain) [periplasm] = 2 Undecaprenyl-diphospho-N-acetylmuramoyl-(N-acetylglucosamine)-L-ala-D-glu-meso-2,6-diaminopimeloyl-D-ala-D-ala [cytosol]
